ModelSEED model template for microbial. Each reaction is followed by the functional roles that bring it into a model.

H+ + Nitrate + Ubiquinol-8 <=> H2O + Nitrite + Ubiquinone-8 (rxn12498; gapfilling)
S-Adenosyl-L-methionine + L-Glutamine <=> S-Adenosyl-homocysteine + H+ + N5-Methyl-L-glutamine (rxn12661; gapfilling)
H2O + ATP + L-Glutamine + L-Glutamyl-tRNA-Glu <=> ADP + Phosphate + L-Glutamate + H+ + Gln-tRNA(Gln) (rxn12662; gapfilling)
Pyruvate + L-Arginine <=> L-Alanine + 2-Oxoarginine (rxn12670; gapfilling)
H2O + Caffeoyl-CoA <=> Acetyl-CoA + Protocatechualdehyde (rxn12674; gapfilling)
H2O + Feruloyl-CoA <=> Acetyl-CoA + Vanillin (rxn12677; gapfilling)
mucolactone <=> H+ + 3-oxoadipate-enol-lactone (rxn12679; gapfilling)
H2O + NAD + Protocatechualdehyde <=> NADH + 2 H+ + Protocatechuate (rxn12681; gapfilling)
O2 + Gallate <=> 2 H+ + 4-oxalomesaconate (keto form) (rxn12706; gapfilling)
4-oxalcitromalate <=> Pyruvate + Oxaloacetate (rxn12707; gapfilling)
H2O + 4-Carboxy-2-hydroxyhexa-2,4-dienedioate <=> 4-oxalcitromalate (rxn12708; gapfilling)
4-oxalomesaconate (keto form) <=> 4-Carboxy-2-hydroxyhexa-2,4-dienedioate (rxn12709; gapfilling)
H2O + FAD + Dimethylglycine <=> Formaldehyde + Sarcosine + FADH2 (rxn12739; gapfilling)
2-Oxoglutarate + Cadaverine <=> H2O + L-Glutamate + Piperideine (rxn12741; gapfilling)
2 H2O + NAD + Piperideine <=> NADH + 2 H+ + 5-Aminopentanoate (rxn12742; gapfilling)
2-Oxoglutarate + D-Lysine <=> D-Glutamate + 2-Oxo-6-aminocaproate (rxn12743; gapfilling)
Pyruvate + D-Lysine <=> D-Alanine + 2-Oxo-6-aminocaproate (rxn12744; gapfilling)
0.5 O2 + Niacin <=> 6-Hydroxynicotinate (rxn12747; gapfilling)
(3S)-3-Hydroxyadipyl-CoA <=> 3-Oxoadipyl-CoA + H2 (rxn12773; gapfilling)
NAD + CoA + 2-Oxobutyrate <=> NADH + CO2 + Propionyl-CoA (rxn12777; gapfilling)
PPi + AICAR <=> PRPP + C04051 (rxn12778; gapfilling)
3 H2O + 3 NADP + MTTL <=> 3 NADPH + 4 H+ + methanesulfonate (rxn12780; gapfilling)
H2O + ATP + 2 NAD + H2S + Dethiobiotin <=> 2 NADH + PPi + AMP + 2 H+ + BIOT (rxn12868; gapfilling)
2 H2O + 2 ATP + CO2 + L-Glutamine <=> 2 ADP + Phosphate + L-Glutamate + 3 H+ + Carbamoylphosphate (rxn12881; gapfilling)
2 Cytochrome c3+ + Lactate <=> Pyruvate + 2 Cytochrome c2+ (rxn12893; gapfilling)
H2O + ATP + CO2 + Urea <=> ADP + Phosphate + 2 H+ + Allophanate (rxn12897; gapfilling)
NADPH + O2 + H+ + Episterol <=> 2 H2O + NADP + 5,7,24(28)-Ergostatrienol (rxn12918; gapfilling)
NADPH + O2 + H+ + 5,7,24(28)-Ergostatrienol <=> 2 H2O + NADP + 5,7,22,24(28)-Ergostatetraenol (rxn12919; gapfilling)
CoA + Decanoyl-ACP <=> Decanoyl-CoA + ACP (rxn12931; gapfilling)
CoA + Dodecanoyl-ACP <=> Lauroyl-CoA + ACP (rxn12933; gapfilling)
H2O + (R)-S-Lactoylglutathione <=> GSH + H+ + Lactate (rxn12983; gapfilling)
ATP + beta-D-Glucose <=> ADP + H+ + D-glucose-6-phosphate (rxn12995; gapfilling)
6 ATP + L-Inositol <=> 6 ADP + 6 H+ + Phytate (rxn13012; gapfilling)
NAD + 2-Isopropylmalate <=> NADH + CO2 + 4MOP (rxn13022; gapfilling)
NADH + H+ + alpha-D-Glutamyl phosphate <=> NAD + Phosphate + L-Glutamate5-semialdehyde (rxn13071; gapfilling)
NADPH + H+ + alpha-D-Glutamyl phosphate <=> NADP + Phosphate + L-Glutamate5-semialdehyde (rxn13072; gapfilling)
S-Adenosyl-L-methionine + Putrescine <=> CO2 + 5-Methylthioadenosine + Spermidine (rxn13085; gapfilling)
3 H2O + GTP <=> 3 Phosphate + 2 H+ + Guanosine (rxn13139; gapfilling)
3 H2O + dGTP <=> 3 Phosphate + 2 H+ + Deoxyguanosine (rxn13140; gapfilling)
H2O + NAD + L-Threonine <=> NADH + Acetate + Glycine + 2 H+ (rxn13143; gapfilling)
H2O + Pyruvate + H+ + Glyceraldehyde3-phosphate <=> Phosphate + CO2 + 1-Deoxy-D-xylulose (rxn13147; gapfilling)
2 H2O + 2 H+ + 3 Malonyl-CoA <=> 2 O2 + 2 CoA + 2 CO2 + Pimeloyl-CoA (rxn13149; gapfilling)
2 H2O + ATP + 10-Formyltetrahydrofolate <=> O2 + ADP + Phosphate + H+ + 5-Methyltetrahydrofolate (rxn13150; gapfilling)
H2O + 3-Hydroxykynurenine <=> L-Alanine + H+ + 3-Hydroxyanthranilate (rxn13182; gapfilling)
S-Adenosyl-L-methionine + 3-Isopropylmalate <=> S-Adenosyl-homocysteine + 3-isopropylmalate-methyl-ester (rxn13200; gapfilling)
H+ + 3-Methyl-2-oxobutanoate <=> CO2 + 2-methylpropanal (rxn13203; gapfilling)
H+ + 4MOP <=> CO2 + 3-Methylbutanal (rxn13209; gapfilling)
2 Acetaldehyde <=> ACTN (rxn13211; gapfilling)
H2O + Isoamyl acetate <=> Acetate + H+ + Isoamyl alcohol (rxn13215; gapfilling)
H2O + isobutyl acetate <=> Acetate + H+ + Isobutyl alcohol (rxn13216; gapfilling)
NADH + H+ + 2-Methylbutanal <=> NAD + 2-methyl-1-butanol (rxn13222; gapfilling)
NADPH + H+ + 2-Methylbutanal <=> NADP + 2-methyl-1-butanol (rxn13223; gapfilling)
NADH + H+ + 2-methylpropanal <=> NAD + Isobutyl alcohol (rxn13224; gapfilling)
NADPH + H+ + 2-methylpropanal <=> NADP + Isobutyl alcohol (rxn13225; gapfilling)
NADPH + H+ + alpha-Tolualdehyde <=> NADP + 2-phenylethanol (rxn13226; gapfilling)
NADH + O2 + H+ + 5,7,24(28)-Ergostatrienol <=> 2 H2O + NAD + 5,7,22,24(28)-Ergostatetraenol (rxn13234; gapfilling)
NADPH + H+ + 2 N-Formyl-L-tyrosine <=> NADP + N,N-bisformyl-dityrosine (rxn13363; gapfilling)
Acetyl-CoA + Isoamyl alcohol <=> CoA + Isoamyl acetate (rxn13368; gapfilling)
Acetyl-CoA + 2-methyl-1-butanol <=> CoA + 2-methylbutyl acetate (rxn13369; gapfilling)
Acetyl-CoA + Isobutyl alcohol <=> CoA + isobutyl acetate (rxn13370; gapfilling)
Acetyl-CoA + 2-phenylethanol <=> CoA + Phenethyl acetate (rxn13371; gapfilling)
ATP + Phytate <=> ADP + 5-PP-InsP5 (rxn13385; conditional)
Pyruvate + H+ + Acetaldehyde <=> CO2 + ACTN (rxn13394; gapfilling)
NADH + O2 + H+ + Supraene <=> H2O + NAD + Squalene 2,3-oxide (rxn13399; gapfilling)
L-Tyrosine + 10-Formyltetrahydrofolate <=> H+ + Tetrahydrofolate + N-Formyl-L-tyrosine (rxn13410; gapfilling)
2 H2O + UTP <=> 2 Phosphate + 2 H+ + UMP (rxn13414; conditional)
NAD + 3-Hydroxy-2-methyl-butyryl-CoA <=> NADH + 2 H+ + 2-Methylacetoacetyl-CoA (rxn13419; gapfilling)
H2O + H+ + Crotonyl-CoA <=> 3-Hydroxybutyryl-CoA (rxn13420; gapfilling)
NAD + 3-Hydroxybutyryl-CoA <=> NADH + 2 H+ + Acetoacetyl-CoA (rxn13421; gapfilling)
NAD + 3-Hydroxyisobutyrate <=> NADH + H+ + R-Methylmalonate-semialdehyde (rxn13422; gapfilling)
CO2 + Hexacosanoyl-CoA <=> H+ + carboxy hexacosanoyl-CoA (rxn13423; gapfilling)
H2O + Methyl-isoaconitate <=> Methylisocitrate (rxn13424; gapfilling)
H+ + 1-hexadecanoyl-sn-glycerol 3-phosphate + 10methyl stearyoyl-ACP <=> ACP + 1-2-sn-glycerol-3-phosphate-C16-C19 (rxn13425; gapfilling)
H+ + 1-Acyl-sn-glycerol 3-phosphate (branched C19:0) + 10methyl stearyoyl-ACP <=> ACP + 1-2-sn-glycerol-3-phosphate-C19-C19 (rxn13426; gapfilling)
Acetyl-CoA + H+ + Butyrate <=> Acetate + Butyrate-Coa (rxn13427; gapfilling)
NAD + Butyrate-Coa <=> NADH + 2 H+ + Crotonyl-CoA (rxn13429; gapfilling)
H2O + cdp diacylglycerol (C16:0, C19:0) <=> CMP + H+ + 1-2-sn-glycerol-3-phosphate-C16-C19 (rxn13430; gapfilling)
H2O + cdp diacylglycerol (C19:0, C19:0) <=> CMP + H+ + 1-2-sn-glycerol-3-phosphate-C19-C19 (rxn13431; gapfilling)
NADPH + H+ + Malonyl-acyl-carrierprotein- + docosanoyl-ACP <=> H2O + NADP + CO2 + ACP + cis-21-tetracosanoyl-ACP (rxn13432; gapfilling)
NADPH + H+ + Malonyl-acyl-carrierprotein- + eicosanoyl-ACP <=> H2O + NADP + CO2 + ACP + cis-19-docosanoyl-ACP (rxn13433; gapfilling)
NADPH + H+ + Malonyl-acyl-carrierprotein- + cis-21-C38oyl-ACP <=> H2O + NADP + CO2 + ACP + cis-21-cis-37--C38oyl-ACP (rxn13434; gapfilling)
NADPH + H+ + Malonyl-acyl-carrierprotein- + cis-19-C40oyl-ACP <=> H2O + NADP + CO2 + ACP + cis-19-cis-39-C42oyl-ACP (rxn13435; gapfilling)
NADPH + H+ + Malonyl-acyl-carrierprotein- + cis-19-C42oyl-ACP <=> H2O + NADP + CO2 + ACP + cis-19-cis-41-C44oyl-ACP (rxn13436; gapfilling)
NADPH + H+ + Malonyl-acyl-carrierprotein- + cis-C38oyl-ACP <=> H2O + NADP + CO2 + ACP + cis-19-cis-37-C38oyl-ACP (rxn13437; gapfilling)
L-Inositol + CDP-1,2-dihexadecanoylglycerol <=> CMP + H+ + phosphatidyl-1D-myo-inositol-C160 (rxn13438; gapfilling)
2 S-Adenosyl-L-methionine + cis-21-cis-37--C52oyl-ACP <=> 2 S-Adenosyl-homocysteine + 2 H+ + alpha-meroacyl-1-ACP-2-cyclopropane-rings (rxn13441; gapfilling)
S-Adenosyl-L-methionine + cis-21-cis-37--C52oyl-ACP <=> S-Adenosyl-homocysteine + H+ + alpha-meroacyl-3-ACP-2-cyclopropane-rings (rxn13442; gapfilling)
S-Adenosyl-L-methionine + keto-meroacid-3-ACP <=> S-Adenosyl-homocysteine + H+ + cis-cyclopropane-keto-meroacid-1-ACP (rxn13443; gapfilling)
S-Adenosyl-L-methionine + cis-37-C58oyl-ACP <=> S-Adenosyl-homocysteine + H+ + cis-cyclopropane-methoxy-meroacid-1-ACP (rxn13444; gapfilling)
S-Adenosyl-L-methionine + 19-keto-cis-39-C59oyl-ACP <=> S-Adenosyl-homocysteine + H+ + trans-cyclopropane-keto-meroacid-1-ACP (rxn13445; gapfilling)
S-Adenosyl-L-methionine + cis-37-C60oyl-ACP <=> S-Adenosyl-homocysteine + H+ + trans-cyclopropane-methoxy-meroacid-1-ACP (rxn13446; gapfilling)
CTP + 1-2-sn-glycerol-3-phosphate-C16-C19 <=> PPi + cdp diacylglycerol (C16:0, C19:0) (rxn13447; gapfilling)
CTP + 1-2-sn-glycerol-3-phosphate-C19-C19 <=> PPi + cdp diacylglycerol (C19:0, C19:0) (rxn13448; gapfilling)
H2O + H+ + Tiglyl-CoA <=> 3-Hydroxy-2-methyl-butyryl-CoA (rxn13450; gapfilling)
NADH + NADPH + 2 H+ + Malonyl-acyl-carrierprotein- + eicosanoyl-ACP <=> H2O + NAD + NADP + CO2 + ACP + docosanoyl-ACP (rxn13451; gapfilling)
9 NADH + 9 NADPH + 18 H+ + 9 Malonyl-acyl-carrierprotein- + cis-19-docosanoyl-ACP <=> 9 H2O + 9 NAD + 9 NADP + 9 CO2 + 9 ACP + cis-19-C40oyl-ACP (rxn13452; gapfilling)
10 NADH + 10 NADPH + 20 H+ + 10 Malonyl-acyl-carrierprotein- + cis-19-docosanoyl-ACP <=> 10 H2O + 10 NAD + 10 NADP + 10 CO2 + 10 ACP + cis-19-C42oyl-ACP (rxn13453; gapfilling)
8 NADH + 8 NADPH + 16 H+ + 8 Malonyl-acyl-carrierprotein- + cis-19-docosanoyl-ACP <=> 8 H2O + 8 NAD + 8 NADP + 8 CO2 + 8 ACP + cis-C38oyl-ACP (rxn13454; gapfilling)
7 NADH + 7 NADPH + 14 H+ + 7 Malonyl-acyl-carrierprotein- + cis-21-tetracosanoyl-ACP <=> 7 H2O + 7 NAD + 7 NADP + 7 CO2 + 7 ACP + cis-21-C38oyl-ACP (rxn13455; gapfilling)
7 NADH + 7 NADPH + 14 H+ + 7 Malonyl-acyl-carrierprotein- + cis-19-cis-39-C42oyl-ACP <=> 7 H2O + 7 NAD + 7 NADP + 7 CO2 + 7 ACP + cis-19-cis-39-C56oyl-ACP (rxn13456; gapfilling)
6 NADH + 6 NADPH + 12 H+ + 6 Malonyl-acyl-carrierprotein- + cis-19-cis-41-C44oyl-ACP <=> 6 H2O + 6 NAD + 6 NADP + 6 CO2 + 6 ACP + cis-19-cis-41-C56oyl-ACP (rxn13457; gapfilling)
8 NADH + 8 NADPH + 16 H+ + 8 Malonyl-acyl-carrierprotein- + cis-19-cis-37-C38oyl-ACP <=> 8 H2O + 8 NAD + 8 NADP + 8 CO2 + 8 ACP + cis-19-cis-37-C56oyl-ACP (rxn13458; gapfilling)
6 NADH + 6 NADPH + 12 H+ + 6 Malonyl-acyl-carrierprotein- + cis-21-cis-37--C38oyl-ACP <=> 6 H2O + 6 NAD + 6 NADP + 6 CO2 + 6 ACP + cis-21-cis-37--C52oyl-ACP (rxn13459; gapfilling)
8 NADH + 8 NADPH + 16 H+ + 8 Malonyl-acyl-carrierprotein- + cis-19-cis-39-C42oyl-ACP <=> 8 H2O + 8 NAD + 8 NADP + 8 CO2 + 8 ACP + cis-19-cis-39-C58oyl-ACP (rxn13460; gapfilling)
9 NADH + 9 NADPH + 18 H+ + 9 Malonyl-acyl-carrierprotein- + cis-19-cis-37-C38oyl-ACP <=> 9 H2O + 9 NAD + 9 NADP + 9 CO2 + 9 ACP + cis-19-cis-37-C58oyl-ACP (rxn13461; gapfilling)
AMP + 2 H+ + alpha-meroacyl-1-ACP-2-cyclopropane-rings <=> ACP + alpha-meroacyl-1-AMP (rxn13462; gapfilling)
AMP + 2 H+ + cis-39-C58oyl-ACP <=> ACP + cis-39-C58oyl-AMP (rxn13463; gapfilling)
AMP + 2 H+ + alpha-meroacyl-3-ACP-2-cyclopropane-rings <=> ACP + alpha-meroacyl-3-AMP (rxn13464; gapfilling)
AMP + 2 H+ + cis-cyclopropane-methoxy-meroacid-1-ACP <=> ACP + cis-cyclopropane-methoxy-meroacid-1-AMP (rxn13465; gapfilling)
AMP + 2 H+ + trans-cyclopropane-methoxy-meroacid-1-ACP <=> ACP + trans-cyclopropane-methoxy-meroacid-1-AMP (rxn13466; gapfilling)
AMP + 2 H+ + keto-meroacid-3-ACP <=> ACP + keto-meroacid-3-AMP (rxn13467; gapfilling)
AMP + 2 H+ + cis-cyclopropane-keto-meroacid-1-ACP <=> ACP + cis-cyclopropane-keto-meroacid-1-AMP (rxn13468; gapfilling)
AMP + 2 H+ + trans-cyclopropane-keto-meroacid-1-ACP <=> ACP + trans-cyclopropane-keto-meroacid-1-AMP (rxn13469; gapfilling)
AMP + 2 H+ + keto-meroacid-2-ACP <=> ACP + keto-meroacid-2-AMP (rxn13470; gapfilling)
AMP + 2 H+ + methoxy-meroacyl-ACP-2 <=> ACP + methoxy-meroacyl-AMP-2 (rxn13471; gapfilling)
2 NADPH + 3 H+ + D-methylmalonyl-CoA + tri-methyl behenic acid <=> H2O + 2 NADP + CoA + CO2 + tetra-methyl-lignoceric-acid (rxn13473; gapfilling)
2 NADPH + 3 H+ + D-methylmalonyl-CoA + tetra-methyl-lignoceric-acid <=> H2O + 2 NADP + CoA + CO2 + penta-methyl hexacosanoate (rxn13474; gapfilling)
2 NADPH + 3 H+ + D-methylmalonyl-CoA + di-methyl behenic acid <=> H2O + 2 NADP + CoA + CO2 + tri-methyl-lignoceric-acid-TB (rxn13475; gapfilling)
2 NADPH + 3 H+ + D-methylmalonyl-CoA + tri-methyl-lignoceric-acid-TB <=> H2O + 2 NADP + CoA + CO2 + tetra-methyl hexacosanoate (rxn13476; gapfilling)
S-Adenosyl-L-methionine + 19-keto-cis-41-C57oyl-ACP <=> S-Adenosyl-homocysteine + H+ + keto-meroacid-2-ACP (rxn13479; gapfilling)
S-Adenosyl-L-methionine + cis-41-C58oyl-ACP <=> S-Adenosyl-homocysteine + H+ + methoxy-meroacyl-ACP-2 (rxn13480; gapfilling)
H2O + S-Adenosyl-L-methionine + cis-19-cis-39-C56oyl-ACP <=> S-Adenosyl-homocysteine + H+ + cis-39-C57oyl-ACP (rxn13481; gapfilling)
H2O + S-Adenosyl-L-methionine + cis-19-cis-41-C56oyl-ACP <=> S-Adenosyl-homocysteine + H+ + cis-41-C57oyl-ACP (rxn13482; gapfilling)
NAD + cis-39-C57oyl-ACP <=> NADH + H+ + keto-meroacid-3-ACP (rxn13483; gapfilling)
NAD + cis-41-C57oyl-ACP <=> NADH + H+ + 19-keto-cis-41-C57oyl-ACP (rxn13484; gapfilling)
H2O + S-Adenosyl-L-methionine + cis-19-cis-39-C58oyl-ACP <=> S-Adenosyl-homocysteine + H+ + cis-39-C59oyl-ACP (rxn13485; gapfilling)
NAD + cis-39-C59oyl-ACP <=> NADH + H+ + 19-keto-cis-39-C59oyl-ACP (rxn13486; gapfilling)
ATP + 2 NADP + 3 O2 + 2 L-Lysine + L-Serine + SALC + (R)-3-Hydroxybutanoate + Octanoyl-CoA <=> 5 H2O + 2 NADPH + ADP + Phosphate + CoA + CO2 + 4 H+ + carboxymycobactin-T--R8-carbon--final-carbon-is-carboxyl-group (rxn13487; gapfilling)
Methyl-Citrate <=> H2O + Methyl-isoaconitate (rxn13488; gapfilling)
H2O + Oxaloacetate + Propionyl-CoA <=> CoA + H+ + Methyl-Citrate (rxn13489; gapfilling)
H2O + S-Adenosyl-L-methionine + cis-19-cis-37-C56oyl-ACP <=> S-Adenosyl-homocysteine + H+ + cis-37-C57oyl-ACP (rxn13490; gapfilling)
S-Adenosyl-L-methionine + cis-37-C57oyl-ACP <=> S-Adenosyl-homocysteine + H+ + cis-37-C58oyl-ACP (rxn13491; gapfilling)
S-Adenosyl-L-methionine + cis-41-C57oyl-ACP <=> S-Adenosyl-homocysteine + H+ + cis-41-C58oyl-ACP (rxn13492; gapfilling)
S-Adenosyl-L-methionine + cis-39-C57oyl-ACP <=> S-Adenosyl-homocysteine + H+ + cis-39-C58oyl-ACP (rxn13493; gapfilling)
H2O + S-Adenosyl-L-methionine + cis-19-cis-37-C58oyl-ACP <=> S-Adenosyl-homocysteine + H+ + cis-37-C59oyl-ACP (rxn13494; gapfilling)
S-Adenosyl-L-methionine + cis-37-C59oyl-ACP <=> S-Adenosyl-homocysteine + H+ + cis-37-C60oyl-ACP (rxn13495; gapfilling)
NAD + CoA + R-Methylmalonate-semialdehyde <=> NADH + CO2 + Propionyl-CoA (rxn13496; gapfilling)
H2O + phosphatidyl-1D-myo-inositol-C160 <=> H+ + Inositol 1-phosphate + 1,2-Diacyl-sn-glycerol dihexadecanoyl (rxn13518; gapfilling)
H+ + alpha-meroacyl-1-mycolate + Polyprenyl-mannose <=> H2O + alpha-meroacyl-1-mycolate-ppm (rxn13520; gapfilling)
H+ + keto-meroacid-3-mycolate + Polyprenyl-mannose <=> H2O + keto-meroacid-3-mycolate-ppm (rxn13521; gapfilling)
H+ + alpha-meroacyl-3-mycolate + Polyprenyl-mannose <=> H2O + alpha-meroacyl-3-mycolate-ppm (rxn13522; gapfilling)
H+ + cis-cyclopropane-methoxy-meroacid-1-mycolate + Polyprenyl-mannose <=> H2O + cis-cyclopropane-methoxy-meroacid-1-mycolate-ppm (rxn13523; gapfilling)
H+ + Polyprenyl-mannose + trans-cyclopropane-methoxy-meroacid-1-mycolate <=> H2O + trans-cyclopropane-methoxy-meroacid-1-mycolate-ppm (rxn13524; gapfilling)
H+ + methoxy-meroacid-2-mycolate + Polyprenyl-mannose <=> H2O + methoxy-meroacid-2-mycolate-ppm (rxn13525; gapfilling)
H+ + methoxy-meroacid-3-mycolate + Polyprenyl-mannose <=> H2O + methoxy-meroacid-3-mycolate-ppm (rxn13526; gapfilling)
H+ + cis-cyclopropane-keto-meroacid-1-mycolate + Polyprenyl-mannose <=> H2O + cis-cyclopropane-keto-meroacid-1-mycolate-ppm (rxn13527; gapfilling)
H+ + Polyprenyl-mannose + trans-cyclopropane-keto-meroacid-1-mycolate <=> H2O + trans-cyclopropane-keto-meroacid-1-mycolate-ppm (rxn13528; gapfilling)
H+ + keto-meroacid-2-mycolate + Polyprenyl-mannose <=> H2O + keto-meroacid-2-mycolate-ppm (rxn13529; gapfilling)
GDP-mannose + DMAPP <=> GDP + Polyprenyl-mannose (rxn13530; gapfilling)
alpha1-trehalose-monomyclolate + cis-methoxy1-trehalose-monomyclolate <=> TRHL + trehalose-dimycolate--alpha-mycolate--methoxymycolate-tdm1 (rxn13533; gapfilling)
alpha1-trehalose-monomyclolate + trans-methoxy-1-trehalose-monomyclolate <=> TRHL + trehalose-dimycolate--alpha-mycolate--methoxymycolate-tdm2 (rxn13534; gapfilling)
alpha1-trehalose-monomyclolate + cis-keto1-trehalose-monomyclolate <=> TRHL + trehalose-dimycolate--alpha-mycolate--ketomycolate-tdm3 (rxn13535; gapfilling)
alpha1-trehalose-monomyclolate + trans-keto-1-trehalose-monomyclolate <=> TRHL + trehalose-dimycolate--alpha-mycolate--methoxymycolate-tdm4 (rxn13536; gapfilling)
TRHL + trehalose-dimycolate--alpha-mycolate--methoxymycolate-tdm1 + trehalose-dimycolate--alpha-mycolate--methoxymycolate-tdm2 <=> 2 H2O + tetramycolyl-hexaarabinoside--tdm1--tdm2-tre---Mtb (rxn13537; gapfilling)
TRHL + trehalose-dimycolate--alpha-mycolate--methoxymycolate-tdm1 + trehalose-dimycolate--alpha-mycolate--ketomycolate-tdm3 <=> 2 H2O + tetramycolyl-hexaarabinoside--tdm1--tdm3--tre---Mtb (rxn13538; gapfilling)
TRHL + trehalose-dimycolate--alpha-mycolate--methoxymycolate-tdm1 + trehalose-dimycolate--alpha-mycolate--methoxymycolate-tdm4 <=> 2 H2O + tetramycolyl-hexaarabinoside--tdm1--tdm4--tre---Mtb (rxn13539; gapfilling)
TRHL + trehalose-dimycolate--alpha-mycolate--methoxymycolate-tdm2 + trehalose-dimycolate--alpha-mycolate--ketomycolate-tdm3 <=> 2 H2O + tetramycolyl-hexaarabinoside--tdm2--tdm3--tre---Mtb (rxn13540; gapfilling)
TRHL + trehalose-dimycolate--alpha-mycolate--methoxymycolate-tdm2 + trehalose-dimycolate--alpha-mycolate--methoxymycolate-tdm4 <=> 2 H2O + tetramycolyl-hexaarabinoside--tdm2--tdm4--tre---Mtb (rxn13541; gapfilling)
TRHL + trehalose-dimycolate--alpha-mycolate--ketomycolate-tdm3 + trehalose-dimycolate--alpha-mycolate--methoxymycolate-tdm4 <=> 2 H2O + tetramycolyl-hexaarabinoside--tdm3--tdm4--tre---Mtb (rxn13542; gapfilling)
H2O + alpha1-trehalose-monomyclolate-phosphate <=> Phosphate + H+ + alpha1-trehalose-monomyclolate (rxn13549; gapfilling)
H2O + cis-methoxy1-trehalose-monomyclolate-phosphate <=> Phosphate + H+ + cis-methoxy1-trehalose-monomyclolate (rxn13550; gapfilling)
H2O + trans-methoxy-1-trehalose-monomyclolate-phosphate <=> Phosphate + H+ + trans-methoxy-1-trehalose-monomyclolate (rxn13551; gapfilling)
H2O + cis-keto1-trehalose-monomyclolate-phosphate <=> Phosphate + H+ + cis-keto1-trehalose-monomyclolate (rxn13552; gapfilling)
H2O + trans-keto-1-trehalose-monomyclolate-phosphate <=> Phosphate + H+ + trans-keto-1-trehalose-monomyclolate (rxn13553; gapfilling)
H+ + Trehalose 6-phosphate + alpha-meroacyl-1-mycolate-ppm <=> alpha1-trehalose-monomyclolate-phosphate + Polyprenyl-mannose (rxn13554; gapfilling)
H+ + Trehalose 6-phosphate + cis-cyclopropane-methoxy-meroacid-1-mycolate-ppm <=> cis-methoxy1-trehalose-monomyclolate-phosphate + Polyprenyl-mannose (rxn13555; gapfilling)
H+ + Trehalose 6-phosphate + trans-cyclopropane-methoxy-meroacid-1-mycolate-ppm <=> Polyprenyl-mannose + trans-methoxy-1-trehalose-monomyclolate-phosphate (rxn13556; gapfilling)
H+ + Trehalose 6-phosphate + cis-cyclopropane-keto-meroacid-1-mycolate-ppm <=> cis-keto1-trehalose-monomyclolate-phosphate + Polyprenyl-mannose (rxn13557; gapfilling)
H+ + Trehalose 6-phosphate + trans-cyclopropane-keto-meroacid-1-mycolate-ppm <=> Polyprenyl-mannose + trans-keto-1-trehalose-monomyclolate-phosphate (rxn13558; gapfilling)
H+ + Nitrite + 3 Ubiquinol-8 <=> 2 H2O + NH3 + 3 Ubiquinone-8 (rxn13647; gapfilling)
H+ + Nitrite + 3 Menaquinol 8 <=> 2 H2O + NH3 + 3 Menaquinone 8 (rxn13648; gapfilling)
H2O + 5'-Deoxyadenosine <=> Adenine + 5-Deoxy-D-ribose (rxn13649; gapfilling)
NAD + Isovaleryl-CoA <=> NADH + H+ + Dimethylacryloyl-CoA (rxn13659; gapfilling)
S-Adenosyl-L-methionine + 2dmmq7 <=> S-Adenosyl-homocysteine + H+ + Menaquinone 7 (rxn13661; gapfilling)
S-Adenosyl-L-methionine + Menaquinone 7 <=> S-Adenosyl-homocysteine + H+ + methylmenaquinone 7 (rxn13662; gapfilling)
6 NADPH + 6 H+ + 3 Malonyl-acyl-carrierprotein- + Iso-C7:0 ACP <=> 3 H2O + 6 NADP + 3 CO2 + 3 ACP + Iso-C13:0 ACP (rxn13666; gapfilling)
8 NADPH + 8 H+ + 4 Malonyl-acyl-carrierprotein- + Iso-C6:0 ACP <=> 4 H2O + 8 NADP + 4 CO2 + 4 ACP + Iso-C14:0 ACP (rxn13667; gapfilling)
8 NADPH + 8 H+ + 4 Malonyl-acyl-carrierprotein- + Iso-C7:0 ACP <=> 4 H2O + 8 NADP + 4 CO2 + 4 ACP + iso-C15:0 ACP (rxn13668; gapfilling)
10 NADPH + 10 H+ + 5 Malonyl-acyl-carrierprotein- + Fatty Acid (n-C5:0 ACP) <=> 5 H2O + 10 NADP + 5 CO2 + 5 ACP + pentadecanoyl-ACP (n-C15:0ACP) (rxn13669; gapfilling)
10 NADPH + 10 H+ + 5 Malonyl-acyl-carrierprotein- + Iso-C6:0 ACP <=> 5 H2O + 10 NADP + 5 CO2 + 5 ACP + Iso-C16:0 ACP (rxn13671; gapfilling)
10 NADPH + 10 H+ + 5 Malonyl-acyl-carrierprotein- + Iso-C7:0 ACP <=> 5 H2O + 10 NADP + 5 CO2 + 5 ACP + Iso-C17:0 ACP (rxn13672; gapfilling)
12 NADPH + 12 H+ + 6 Malonyl-acyl-carrierprotein- + Fatty Acid (n-C5:0 ACP) <=> 6 H2O + 12 NADP + 6 CO2 + 6 ACP + heptadecanoyl-ACP (n-C17:0ACP) (rxn13673; gapfilling)
S-Dihydroorotate + Menaquinone 7 <=> Orotate + mql7 (rxn13690; gapfilling)
S-Dihydroorotate + methylmenaquinone 7 <=> Orotate + methymenaquinol 7 (rxn13691; gapfilling)
Dodecanoyl-ACP + Kdo8N-lipid IV(A) <=> ACP + Kdo8N-lipid IV(A) with laurate (rxn13695; gapfilling)
Myristoyl-ACP + Kdo8N-lipid IV(A) with laurate <=> ACP + Kdo8N-lipid (A) (rxn13696; gapfilling)
Glycerol-3-phosphate + methylmenaquinone 7 <=> Glycerone-phosphate + methymenaquinol 7 (rxn13709; gapfilling)
Butyryl-CoA + 4-Hydroxybutanoate <=> Butyrate + 4-Hydroxybutyryl-CoA (rxn13713; gapfilling)
D-Lactate + Menaquinone 7 <=> Pyruvate + mql7 (rxn13717; gapfilling)
D-Lactate + methylmenaquinone 7 <=> Pyruvate + methymenaquinol 7 (rxn13718; gapfilling)
L-Lactate + Menaquinone 7 <=> Pyruvate + mql7 (rxn13719; gapfilling)
L-Lactate + methylmenaquinone 7 <=> Pyruvate + methymenaquinol 7 (rxn13720; gapfilling)
NADH + H+ + methylmenaquinone 7 <=> NAD + methymenaquinol 7 (rxn13728; gapfilling)
Riboflavin <=> Dimethylbenzimidazole + Unknown Product (rxn13731; gapfilling)
L-Aspartate + Menaquinone 7 <=> Iminoaspartate + mql7 (rxn13760; gapfilling)
L-Aspartate + methylmenaquinone 7 <=> Iminoaspartate + methymenaquinol 7 (rxn13761; gapfilling)
Isopentenyl phosphate <=> DMAP (rxn13773; gapfilling)
DMAP <=> Phosphate + Isoprene (rxn13774; gapfilling)
Formate + Oxidizedferredoxin <=> CO2 + H+ + Reducedferredoxin (rxn13775; gapfilling)
H2O + O2 + 1,3-Propanediamine <=> NH3 + H2O2 + H+ + 3-aminopropanaldehyde (rxn13786; gapfilling)
NADH + O2 + 2 H+ + phenazine-1-carboxylic acid <=> H2O + NAD + CO2 + 1-hydroxyphenazine (rxn13787; gapfilling)
H2O + NAD + 3-aminopropanaldehyde <=> NADH + H+ + beta-Alanine (rxn13795; gapfilling)
Pyridoxal phosphate + L-Glutamate <=> 2-Oxoglutarate + Pyridoxamine phosphate (rxn13803; gapfilling)
Acetyl-ACP + Epimerized Alginate Dimer <=> ACP + Acetylated Alginate (rxn13806; gapfilling)
Undecaprenylphosphate + UDP-N-acetyl fucosamine <=> UMP + Fuc2NAc-PP-Undecaprenyl (rxn13833; gapfilling)
NAD + Palmitoyl-ACP <=> NADH + H+ + Hexadecenoyl-ACP (rxn13838; gapfilling)
2 H+ + R-3-hydroxypalmitoyl-acyl-carrierprotein- <=> H2O + Hexadecenoyl-ACP (rxn13840; gapfilling)
H+ + Anthranilate + 3-oxodecanoyl-acp <=> H2O + CO2 + ACP + 2-heptyl-4-quinolone (rxn13841; gapfilling)
HMA <=> H2O + Tetradecenoyl-ACP (rxn13846; gapfilling)
CoA + L-Threonine <=> Acetyl-CoA + Glycine + H2 (rxn13847; gapfilling)
NADH + 2 H+ + Tetradecenoyl-ACP <=> NAD + Myristoyl-ACP (rxn13850; gapfilling)
S-Adenosyl-L-methionine + 3-oxododecanoyl-acp <=> H+ + 5-Methylthioadenosine + ACP + N-(3-oxo-dodecanoyl)-L-homoserine lactone (rxn13855; gapfilling)
S-Adenosyl-L-methionine + Butyryl-ACP <=> H+ + 5-Methylthioadenosine + N-Butyryl-L-homoserine lactone + ACP (rxn13860; conditional)
2 Dodecanoyl-ACP + Pseudomonas aeruginosa Lipid A precursor <=> 2 ACP + Pseudomonas aeruginosa Lipid A (rxn13873; gapfilling)
ribose-5-phosphate <=> Formate + H+ + 3-4-dihydroxy-2-butanone4-phosphate (rxn13905; gapfilling)
H2O + FAD + Spermidine <=> 4-Aminobutanal + 1,3-Propanediamine + FADH2 (rxn13906; gapfilling)
Acetyl-ACP + UDP-N-acetyl-D-mannosamine (2NAc3N) acid <=> ACP + UDP-N-acetyl-D-manosamine (2NAc3NAc) acid (rxn13913; gapfilling)
O2 + FADH2 + 2-heptyl-4-quinolone <=> H2O + FAD + 2-heptyl-3-hydroxy-4-quinolone (rxn13925; gapfilling)
Cyanohydrin <=> HCN + R-CO-R' (rxn13959; gapfilling)
2 NADPH + 2 O2 + 2 H+ + L-Tyrosine <=> 3 H2O + 2 NADP + CO2 + (Z)-4-Hydroxyphenylacetaldehyde-oxime (rxn13966; conditional)
UDP-glucose + 2-Coumarate <=> UDP + H+ + beta-D-Glucosyl-2-coumarate (rxn13978; gapfilling)
ATP + N-Acetyl-D-glucosamine <=> ADP + H+ + N-Acetyl-D-glucosamine1-phosphate (rxn13990; conditional)
H2O + NAD + L-Lysine <=> NADH + NH3 + H+ + Allysine (rxn14000; gapfilling)
Isopentenyldiphosphate + ditrans,pentacis-Octaprenyl diphosphate <=> PPi + ditrans,hexacis-Nonaprenyl diphosphate (rxn14011; conditional)
Isopentenyldiphosphate + Solanesyl diphosphate <=> PPi + all trans Decaprenyl diphosphate (rxn14012; conditional)
NADPH + O2 + H+ + 2 Flaviolin <=> 2 H2O + NADP + 3,3'-Biflaviolin (rxn14013; conditional)
  requires: biflaviolin synthase (EC 1.14.21.7)
Glycerol-3-phosphate + Q <=> Glycerone-phosphate + QH2 (rxn14017; conditional)
  requires: glycerol-3-phosphate dehydrogenase (EC 1.1.5.3)
2 NADP + Aniline + p-Amino-N,N-dimethylaniline <=> 2 NADPH + 2 H+ + Methyl yellow (rxn14023; conditional)
H2O + ADP-D-ribosyl-[dinitrogen reductase] <=> ADPribose + [Dinitrogen reductase] (rxn14034; conditional)
Amino acid + Aliphatic oxo acid <=> 2-Oxo acid + Homoamino acid (rxn14037; conditional)
Isopentenyldiphosphate + ditrans,tetracis-Heptaprenyl diphosphate <=> PPi + ditrans,pentacis-Octaprenyl diphosphate (rxn14040; conditional)
NADPH + O2 + H+ + 7alpha-Hydroxycholest-4-en-3-one <=> H2O + NADP + 4-Cholesten-7alpha,12alpha-diol-3-one (rxn14052; gapfilling)
NADP + L-Sorbosonate <=> NADPH + H+ + 2,5-diketo-D-gluconate (rxn14063; gapfilling)
NADPH + O2 + H+ + 2 Flaviolin <=> 2 H2O + NADP + 3,8'-Biflaviolin (rxn14083; conditional)
  requires: biflaviolin synthase (EC 1.14.21.7)
O2 + 2 o-Aminophenol <=> 2 H2O + 2 1,2-Benzoquinone monoimine (rxn14084; conditional)
  requires: o-aminophenol oxidase (EC 1.10.3.4)
H+ + Malonate + Acetyl-ACP <=> Acetate + Malonyl-acyl-carrierprotein- (rxn14087; conditional)
DMAPP + Leachianone G <=> PPi + Sophoraflavanone G (rxn14090; conditional)
2 H2O + Geranylgeranyl diphosphate <=> PPi + Sclareol (rxn14096; conditional)
ADP + H+ + Sucrose <=> D-Fructose + ADPglucose (rxn14104; conditional)
NADPH + O2 + H+ + 3-Indoleacetaldoxime <=> H2O + NADP + IAOx N-oxide (rxn14107; gapfilling)
dTDP-4-oxo-2,6-dideoxy-D-glucose <=> dTDP-4-oxo-2,6-dideoxy-L-mannose (rxn14112; conditional)
FAD + GLCN <=> FADH2 + 2-Keto-D-gluconic acid (rxn14117; gapfilling)
Acetyl-CoA + Aniline <=> CoA + Acetanilide (rxn14131; gapfilling)
NADP + L-Idonate <=> NADPH + H+ + L-Sorbosonate (rxn14148; gapfilling)
NADP + GLCN <=> NADPH + H+ + 2-Keto-D-gluconic acid (rxn14160; gapfilling)
H2O + 2-Aminobut-2-enoate <=> NH3 + 2-Oxobutyrate (rxn14167; conditional)
H2O + Nitrite + 2 Cytochrome c3+ <=> H+ + 2 Cytochrome c2+ + Nitrate (rxn14173; conditional)
O2 + 2 Nitrite <=> 2 H+ + 2 Nitrate (rxn14184; gapfilling)
NADPH + O2 + H+ + Flavaprenin <=> H2O + NADP + Leachianone G (rxn14186; conditional)
2 NADPH + 2 O2 + L-Phenylalanine + 2 H+ <=> 3 H2O + 2 NADP + CO2 + (Z)-Phenylacetaldehyde oxime (rxn14209; conditional)
ATP + 2-Keto-D-gluconic acid <=> ADP + H+ + 6-Phospho-2-dehydro-D-gluconate (rxn14220; gapfilling)
NADP + Hexadecanal <=> NADPH + H+ + Hexadecenal (rxn14226; gapfilling)
Glycerol-3-phosphate + Chinone <=> Glycerone-phosphate + Quinol (rxn14229; conditional)
  requires: glycerol-3-phosphate dehydrogenase (EC 1.1.5.3)
Acetyl-CoA + D-Alanine <=> CoA + 2-Amino-4-oxopentanoate (rxn14242; conditional)
H2O + Dehydroalanine <=> NH3 + Pyruvate (rxn14245; conditional)
Homocysteine <=> H+ + H2S + 2-Aminobut-2-enoate (rxn14246; conditional)
2 H2O + Farnesyldiphosphate <=> PPi + Acetone + Geosmin (rxn14255; conditional)
NADPH + O2 + H+ + L-Cysteine + (Z)-Phenylacetaldehyde oxime <=> 2 H2O + NADP + S-(Phenylacetothiohydroximoyl)-L-cysteine (rxn14259; gapfilling)
DMAPP + Naringenin <=> PPi + Flavaprenin (rxn14264; conditional)
Tropine + Acyl-CoA <=> CoA + Tropine ester (rxn14268; conditional)
NADPH + H+ + dTDP-3,4-dioxo-2,6-dideoxy-D-glucose <=> NADP + dTDP-4-oxo-2,6-dideoxy-D-glucose (rxn14275; gapfilling)
NADP + 2-Keto-D-gluconic acid <=> NADPH + H+ + 2,5-diketo-D-gluconate (rxn14298; gapfilling)
Pseudotropine + Acyl-CoA <=> CoA + O-Acylpseudotropine (rxn14300; conditional)
NADH + H+ + 3-Sulfopyruvate <=> NAD + 3-Sulfolactate (rxn14302; conditional)
  requires: (R)-2-hydroxyacid dehydrogenase (EC 1.1.1.272)
dTDP-4-oxo-2,6-dideoxy-D-glucose <=> dTDP-4-oxo-2,6-dideoxy-L-glucose (rxn14314; gapfilling)
O2 + 2-Oxoglutarate + 5-Hydroxymethyluracil <=> H2O + CO2 + Succinate + 5-Formyluracil (rxn14323; conditional)
NADPH + O2 + H+ + L-Cysteine + (Z)-4-Hydroxyphenylacetaldehyde-oxime <=> 2 H2O + NADP + S-(Hydroxyphenylacetothiohydroximoyl)-L-cysteine (rxn14331; gapfilling)
Isopentenyldiphosphate + ditrans,dicis-Pentaprenyl diphosphate <=> PPi + ditrans,tricis-Hexaprenyl diphosphate (rxn14333; conditional)
Isopentenyldiphosphate + ditrans,tricis-Hexaprenyl diphosphate <=> PPi + ditrans,tetracis-Heptaprenyl diphosphate (rxn14334; conditional)
UDP-glucose + Thiohydroximate <=> UDP + H+ + Desulfoglucosinolate (rxn14355; conditional)
L-Methionine <=> MTTL + 2-Aminobut-2-enoate (rxn14359; conditional)
Nucleoside 5'-phosphate + 2-Deoxy-D-ribosyl-base <=> Deoxynucleoside 5'-phosphate + Nucleoside (rxn14373; gapfilling)
UDP-N-acetylglucosamine + Protein asparagine <=> UDP + H+ + 4-N-(N-Acetyl-D-glucosaminyl)-protein (rxn14380; conditional)
  requires: protein N-acetylglucosaminyltransferase (EC 2.4.1.94)
Glycerol-3-phosphate + Acyl-[acyl-carrier protein] => 1-Acyl-sn-glycerol 3-phosphate + ACP (rxn14401; conditional)
1-Acyl-sn-glycerol 3-phosphate + Acyl-[acyl-carrier protein] => 1,2-diacyl-sn-glycerol 3-phosphate + ACP (rxn14402; gapfilling)
H2O + NO + Cytochrome-C-red <=> H+ + Nitrite + Cytochrome-C-ox (rxn14428; gapfilling)
H2O + TRHL => 2 beta-D-Glucose (rxn15001; gapfilling)
2 1-O-Sinapoyl-beta-D-glucose <=> beta-D-Glucose + 1,2-Bis-O-sinapoyl-beta-D-glucoside (rxn15014; conditional)
2 1-O-Sinapoyl-beta-D-glucose <=> 1,2-Bis-O-sinapoyl-beta-D-glucoside + alpha-D-Glucose (rxn15015; gapfilling)
NAD + alpha-D-Glucose <=> NADH + H+ + Gluconolactone (rxn15024; gapfilling)
NADP + beta-D-Glucose <=> NADPH + H+ + D-Glucono-1,4-lactone (rxn15025; gapfilling)
NADP + alpha-D-Glucose <=> NADPH + H+ + D-Glucono-1,4-lactone (rxn15026; gapfilling)
O2 + beta-D-Glucose => H2O2 + 2-Dehydro-D-glucose (rxn15027; gapfilling)
O2 + alpha-D-Glucose => H2O2 + 2-Dehydro-D-glucose (rxn15028; gapfilling)
H2O + beta-D-Glucose 6-phosphate <=> Phosphate + beta-D-Glucose (rxn15029; gapfilling)
H2O + Glucose-1-phosphate <=> Phosphate + beta-D-Glucose (rxn15030; gapfilling)
beta-D-Glucose <=> D-Fructose (rxn15035; gapfilling)
H2O + 6-Acetyl-D-glucose => Acetate + H+ + beta-D-Glucose (rxn15036; gapfilling)
H2O + 6-Acetyl-D-glucose => Acetate + H+ + alpha-D-Glucose (rxn15037; gapfilling)
H2O + GDP-glucose => GDP + H+ + beta-D-Glucose (rxn15038; gapfilling)
H2O + GDP-glucose => GDP + H+ + alpha-D-Glucose (rxn15039; gapfilling)
Glucose-1-phosphate + Riboflavin <=> FMN + beta-D-Glucose (rxn15051; gapfilling)
Glucose-1-phosphate + Riboflavin <=> FMN + alpha-D-Glucose (rxn15052; gapfilling)
2-Oxoglutarate + Ornithine => H2O + L-Glutamate + H+ + 1-Pyrroline-5-carboxylate (rxn15055; gapfilling)
ITP + alpha-D-Glucose => H+ + IDP + alpha-D-Glucose 6-phosphate (rxn15058; gapfilling)
ITP + beta-D-Glucose => H+ + IDP + beta-D-Glucose 6-phosphate (rxn15059; gapfilling)
CTP + beta-D-Fructose 6-phosphate => H+ + CDP + beta-D-Fructose 1,6-bisphosphate (rxn15063; gapfilling)
UTP + beta-D-Fructose 6-phosphate => UDP + H+ + beta-D-Fructose 1,6-bisphosphate (rxn15065; gapfilling)
ITP + beta-D-Fructose 6-phosphate => H+ + IDP + beta-D-Fructose 1,6-bisphosphate (rxn15066; gapfilling)
NADP + D-glucitol 6-phosphate <=> NADPH + H+ + alpha-D-Glucose 6-phosphate (rxn15070; gapfilling)
NADP + D-glucitol 6-phosphate <=> NADPH + H+ + beta-D-Glucose 6-phosphate (rxn15071; gapfilling)
NADP + alpha-D-Glucose 6-phosphate <=> NADPH + H+ + 6-phospho-D-glucono-1-5-lactone (rxn15072; gapfilling)
H2O + Trehalose 6-phosphate => beta-D-Glucose + beta-D-Glucose 6-phosphate (rxn15074; conditional)
H2O + maltose-6-phosphate => beta-D-Glucose + beta-D-Glucose 6-phosphate (rxn15076; gapfilling)
H2O + cellobiose 6-phoshate => beta-D-Glucose + beta-D-Glucose 6-phosphate (rxn15078; gapfilling)
Glycerol-3-phosphate + alpha-D-Glucose <=> Glycerol + alpha-D-Glucose 6-phosphate (rxn15079; gapfilling)
Glycerol-3-phosphate + beta-D-Glucose <=> Glycerol + beta-D-Glucose 6-phosphate (rxn15080; gapfilling)
D-Fructose + beta-D-Glucose <=> Gluconolactone + Sorbitol (rxn15082; gapfilling)
D-Fructose + alpha-D-Glucose <=> Gluconolactone + Sorbitol (rxn15083; gapfilling)
ITP + D-Fructose => H+ + IDP + beta-D-Fructose 6-phosphate (rxn15084; gapfilling)

These steps belong to the pathway Other reactions. (part 16 of 37)